Phenampromide (INN)
KEGG drug D12693

Properties:
Formula: C17H26N2O
Exact mass: 274.2045
Mol weight: 274.40

Efficacy:
Analgesic

Targets:
OPRM1

Pathways of the targets:
Neuroactive ligand-receptor interaction (hsa04080)
Morphine addiction (hsa05032)

Class:
Neuropsychiatric agent
DG01564  Opioid receptor agonist
DG01563  mu-Opioid receptor agonist
Analgesic
DG01984  Opioid analgesics

Classification:
Drug groups > Neuropsychiatric agent > DG01564  Opioid receptor agonist > DG01563  mu-Opioid receptor agonist
Drug groups > Analgesic > DG01984  Opioid analgesics
Target-based classification of drugs > G Protein-coupled receptors > Rhodopsin family > Opioid > OPRM1
Narcotics and psychotropics in Japan [br08308.html] > Narcotics by Control Act Article 2 Table 1 (76 substances)

Cross-references:
CAS: 129-83-9
PubChem: 497621106
